MT-CO1: pathway-derived functional interactions
Reactome functional interaction network. Organism: Homo sapiens.

- MT-CO1 inhibits (-) and is acted on by [activation, inhibition] HIGD1C.
- MT-CO1 is acted on by [activation] HIGD1A, HIGD2A, RAB5IF.
- MT-CO1 is acted on by [catalysis, same complex, shared input] COA3.
- MT-CO1 is acted on by [catalysis] COA5, COQ10A, COQ10B, COX11, COX15, COX16, COX19, SCO1, SCO2.
- MT-CO1 is functionally linked, without direction, to [catalysis, inhibition] CYCS.
- MT-CO1 is functionally linked, without direction, to [same complex, same reaction, shared input] COX4I1, COX4I2, COX5A, COX6A1, COX6A2, COX6B1, COX6B2, COX6C, COX7A1, COX7A2, COX7A2L, COX7B, COX7C, COX8A, COX8C, MT-CO2, MT-CO3, NDUFA4.
- MT-CO1 is functionally linked, without direction, to [same complex, same reaction] COX5B.
- MT-CO1 is functionally linked, without direction, to [same complex, shared input] AFG3L2, CMC1, COA1, COX14, SMIM20, SURF1, TIMM21.
- MT-CO1 is functionally linked, without direction, to [same reaction] PET100, PET117, PNKD, TACO1, TMEM223.
- MT-CO1 is functionally linked, without direction, to [shared input] COX17.